Organism: Homo sapiens
Category: Metabolic

Description
Vidarabine is a drug that is not metabolized by the human body as determined by current research and biotransformer analysis. Vidarabine passes through the liver and is then excreted from the body mainly through the kidney.

Proteins
Solute carrier organic anion transporter family member 1B1 (SLCO1B1, Q9Y6L6)

Compounds and other labels in the diagram
Liver; Vidarabine

References
PMID 29126136, PMID 10358072, PMID 10601278, PMID 10644574

Pathway: Vidarabine Drug Metabolism (SMP0130755, PW132423)